MNXR205543: reaction in the MetaNetX namespace

Reaction: PMF [side 1] + thiamine diphosphate [side 1] = PMF [side 2] + thiamine diphosphate [side 2]
Mass and charge balanced. Transport between compartments.
Compounds:
- PMF (MNXM01; mnx:PMF), H, charge 1, SMILES [H+]
- thiamine diphosphate (MNXM256; chebi:58937), C12H16N4O7P2S, charge -2, SMILES CC1=NC(N)=C(C[N+]2=CSC(CCOP(=O)([O-])OP(=O)([O-])[O-])=C2C)C=N1

The same reaction in each source database:
- VMH HMR_4205: h [cytosol] + Thiamine diphosphate [cytosol] => h [mitochondrion] + Thiamine diphosphate [mitochondrion]
